Nfkbib (NFKB inhibitor beta)
Rattus norvegicus, PhosphoSitePlus regulatory sites

Protein type: Inhibitor
UniProt: Q9JIA3

Modified sites with a known effect (1):
- Y161 phosphorylation: PRDASDTyLTQSQDH | function: molecular association, regulation | process: apoptosis, induced | protein binding: NFkB-p65 (induced) | PMID 16286457
